# Straboviridae homing endonuclease
KEGG ortholog K27715

## Functional classification
KEGG Orthology (KO) > Not Included in Pathway or Brite > Unclassified: genetic information processing > Viral proteins
